MNXR154654: Aminopeptidase

Reaction: L-alanylglycine (MNXM1092540) + H2O (WATER) = L-alanine (MNXM1105732) + glycine (MNXM29)
Not balanced or not checked.
Compounds:
- L-alanylglycine (MNXM1092540; biggM:alagly)
- H2O (WATER; mnx:WATER), H2O, charge 0, SMILES [H]O[H]
- L-alanine (MNXM1105732; chebi:57972), C3H7NO2, charge 0, SMILES C[C@H]([NH3+])C(=O)[O-]
- glycine (MNXM29; chebi:57305), C2H5NO2, charge 0, SMILES [NH3+]CC(=O)[O-]

The same reaction in each source database:
- BiGG AMPEP4 (Aminopeptidase): L-Alanine + Glycine = H2O H2O + L-alanylglycine
